Pathway figure: SARS-CoV-2 crosses the blood–brain barrier accompanied with basement membrane disruption without tight junctions alteration
Paper: SARS-CoV-2 crosses the blood–brain barrier accompanied with basement membrane disruption without tight junctions alteration. Ling Zhang, et al. Signal Transduct Target Ther. 2021;6:337. PMC8419672, F6

Caption: A schematic diagram depicts the possible mechanism of SARS-CoV-2 crossing the BBB. BBB is an intricate system of BMECs, pericytes, and astrocytes that can interact with neurons, microglia, and other brain components. Within BMECs, tight junctions (TJ) limit the paracellular diffusion of substances and pathogens. During infection, SARS-CoV-2 can infect the BMECs and cross the BBB to the brain via transcellular pathway by MMP9-mediated basement membrane (BM) disruption rather than a paracellular pathway. Neurons are relatively vulnerable to SARS-CoV-2 infection. Mitochondrial impairment and neuronal damage exist after infection accompanied by an inflammatory response, including activation of microglia/astrocytes and production of inflammatory factors. Further, the inflammatory factors produced by activated microglia, astrocytes and BMECs, in turn, exacerbate the damage of the BBB and neuronal injury
